Curated chemical-gene interactions, Comparative Toxicogenomics Database
Organism: Rattus norvegicus

The compound results in decreased expression of mRNA:
- Bcl2l1, Pparg, Tp53 (PMID 30096328)

Effects on cell and tissue processes:
- [the compound results in decreased response to axon injury] which results in increased maintenance of synapse structure, in Spinal Cord Ventral Horn (PMID 30096328)
- [the compound results in decreased response to axon injury] which results in increased negative regulation of astrocyte activation, in Spinal Cord Ventral Horn (PMID 30096328)
- [the compound results in decreased response to axon injury] which results in increased negative regulation of microglial cell activation, in Spinal Cord Ventral Horn (PMID 30096328)
- [the compound results in decreased response to axon injury] which results in increased negative regulation of neuron death, in Ganglia, Spinal, Sensory Receptor Cells (PMID 30096328)
- [the compound results in decreased response to axon injury] which results in increased negative regulation of neuron death, in Spinal Cord, Motor Neurons (PMID 30096328)
- the compound results in decreased response to axon injury, in Spinal Cord, Motor Neurons (PMID 30096328)
- the compound results in decreased response to axon injury, in Ganglia, Spinal, Sensory Receptor Cells (PMID 30096328)
- [the compound results in decreased response to axon injury] which results in increased expression of BAD mRNA, in Ganglia, Spinal, Sensory Receptor Cells (PMID 30096328)
- the compound results in increased response to axon injury, in Ganglia, Spinal, Sensory Receptor Cells (PMID 30096328)
- [the compound results in increased response to axon injury] which results in decreased expression of BCL2 mRNA, in Ganglia, Spinal, Sensory Receptor Cells (PMID 30096328)

Compound: HUF-101 (MeSH C000627295)
